MNXR160052: O-antigen group O:58 polymerase yielding a long O antigen chain length (25 repeat units)

Reaction: Periplasmic O antigen group O:58 polysaccharide with a long chain length (25 repeat units) + 24 undecaprenyl diphosphate = 25 Cytoplasmic O antigen group O:58 repeat unit on undecaprenyl diphosphate carrier
Not balanced or not checked.
Compounds:
- Periplasmic O antigen group O:58 polysaccharide with a long chain length (25 repeat units) (MNXM1092383; biggM:OA58__L)
- undecaprenyl diphosphate (MNXM1364680; chebi:53042), C55H92O7P2, charge 0, SMILES CC(C)=CCCC(C)=CCCC(C)=CCCC(C)=CCCC(C)=CCCC(C)=CCCC(C)=CCCC(C)=CCCC(C)=CCCC(C)=CCCC(C)=CCOP(=O)(O)OP(=O)(O)O
- Cytoplasmic O antigen group O:58 repeat unit on undecaprenyl diphosphate carrier (MNXM1094377; biggM:udcdpglcnac_a1_3_quinac_a1_3_glcnac_b1_6_quinac)

The same reaction in each source database:
- BiGG OA58PL (O-antigen group O:58 polymerase yielding a long O antigen chain length (25 repeat units)): 24 Undecaprenyl diphosphate + Periplasmic O antigen group O:58 polysaccharide with a long chain length (25 repeat units) = 25 Cytoplasmic O antigen group O:58 repeat unit on undecaprenyl diphosphate carrier
